Pathways of autophagy control in mammalian cells
The roles, mechanisms, and controversies of autophagy in mammalian biology. Russell G Jones. F1000 Biol Rep. 2009;1:68. PMC2948280, F1

(a) Under normal growth conditions, signal transduction downstream of growth factor receptors activates mTORC1 via the PI3K/Akt pathway. Activation of mTORC1 promotes cell growth through the regulation of cap-dependent protein translation and the simultaneous inhibition of autophagy. Glutamine (Gln) is transported into cells via the SLC1A5 glutamine transporter and is subsequently used to import leucine (Leu) via the SLC7A5-SLC3A2 complex. Intracellular leucine activates mTORC1 Rag GTPases or a second undefined pathway. Basal autophagy is maintained under these conditions by the activity of Beclin-1, which is inhibited by anti-apoptotic Bcl-2 and Bcl-XL. Bcl-2 and Bcl-XL also function to maintain viability by antagonizing Bax/Bak-dependent mitochondrial apoptosis. (b) Under conditions of metabolic stress, including nutrient depletion (glucose and amino acid), growth factor withdrawal, or energy deficit, the mTOR pathway is inhibited, resulting in autophagy induction. Under conditions of glutamine depletion, the resulting decline in leucine import reduces amino acid-dependent activation of mTORC1. Activation of the LKB1-AMPK pathway by energetic imbalance results in mTORC1 inhibition through activation of the TSC1-TSC2 complex and inhibition of the mTOR-binding partner Raptor. Extended periods of nutrient withdrawal can induce mitochondrial-dependent apoptosis through activation of caspases downstream of Bax/Bak-dependent cytochrome c (Cyt c) release. Antagonism of Bcl-2 family members by BH3-only proteins may trigger either autophagy or apoptosis, depending on the context. AMPK, AMP-activated protein kinase; mito, mitochondrion; mTOR, mammalian target of rapamycin; mTORC1, mTOR complex 1; PI3K, phosphatidylinositol 3′-kinase; TSC, tuberous sclerosis protein.
